byssochlamic acid, agnestadrides biosynthetic gene cluster from Byssochlamys fulva (MIBiG BGC0001385)

Organism: Byssochlamys fulva (NCBI taxon 89137)
Biosynthetic class: PKS
Locus: KU928136.1
Annotation: completeness unknown, quality questionable, entry retired (Duplicate of BGC0001340).

Compounds
- byssochlamic acid: C18H20O6, 332.1260 Da; SMILES CCC[C@H]1CC2=C(C[C@H](CC3=C1C(=O)OC3=O)CC)C(=O)OC2=O; database ids pubchem:164723
- agnestadrides: C17H18O6, 318.1103 Da; SMILES CC\C=C\C1=C2CCC3=C(C(CC)C2(O)OC1=O)C(=O)OC3=O

References: PMID 27099957

See also: BGC0001340